LINC01909 (Homo sapiens): relations recorded in Comparative Toxicogenomics Database

LINC01909 is affected by aristolochic acid A [PMID 33212167]; rotenone [PMID 29955902].